EC 5.3.1.8: mannose-6-phosphate isomerase (BRENDA) (part 3 of 4)
Reaction: D-mannose 6-phosphate = D-fructose 6-phosphate

Protein in Homo sapiens: studied in [Noltmann 1972, Wells 1994, Jaeken 1996, Proudfoot 1994a, Proudfoot 1994b, Xiao 2006, Roux 2011]
Reaction and mechanism in Homo sapiens: D-Mannose 6-phosphate = D-fructose 6-phosphate (hydride transfer mechanism of a alpha-hydrogen bond between the C1 and C2 positions of substrate. Mechanism involves Zn2+ mediating the movement of a proton between O1 and O2, and the hydrophobic environment formed in part by T278 promoting transfer of a hydride ion) [Xiao 2006]
Natural substrates and products in Homo sapiens: D-Fructose 6-phosphate -> ? [Noltmann 1972]; D-Fructose 6-phosphate -> ? (first enzyme of the N-glycosylation pathway) [Jaeken 1996]; critical role in the supply of the D-mannose derivatives required for many glycosylation reactions [Proudfoot 1994a]
Substrates and products in Homo sapiens: D-Mannose 6-phosphate -> D-Fructose 6-phosphate [Noltmann 1972, Wells 1994, Jaeken 1996, Proudfoot 1994a, Proudfoot 1994b]; beta-D-mannose 6-phosphate <=> beta-D-fructose 6-phosphate [Roux 2011]
Metals and ions in Homo sapiens: Zinc (recombinant enzyme expressed in E. coli contains slightly less than 1 mol of zinc per mol of proteins) [Proudfoot 1994b]; Zn2+ (zinc-dependent metalloenzyme) [Roux 2011]
Inhibitors (-) in Homo sapiens: erythrose 4-phosphate [Noltmann 1972, Proudfoot 1994b]; fructose 1-phosphate (competitive) [Jaeken 1996]; 1,10-phenanthroline [Proudfoot 1994b]; arabinose 5-phosphate [Proudfoot 1994b]; dithiothreitol [Proudfoot 1994b]; EDTA [Proudfoot 1994b]; 5-phospho-D-arabinonhydrazide (in 50 mM HEPES buffer, pH 7.1, at 25°C) [Roux 2011]; 5-phospho-D-arabinonohydroxamic acid (in 50 mM HEPES buffer, pH 7.1, at 25°C; nanomolar inhibitor) [Roux 2011]
Ki in Homo sapiens: 0.000041 mM for 5-phospho-D-arabinonohydroxamic acid (in 50 mM HEPES buffer, pH 7.1, at 25°C) [Roux 2011]; 0.0006 mM for 5-phospho-D-arabinonhydrazide (in 50 mM HEPES buffer, pH 7.1, at 25°C) [Roux 2011]
KM in Homo sapiens: 0.23 mM for mannose 6-phosphate (recombinant enzyme) [Proudfoot 1994a]; 0.25 mM for mannose 6-phosphate (wild-type enzyme) [Proudfoot 1994a, Proudfoot 1994b]; 0.00043 mM for beta-D-mannose 6-phosphate (in 50 mM HEPES buffer, pH 7.1, at 25°C) [Roux 2011]
kcat in Homo sapiens: 3-6 s-1 for beta-D-mannose 6-phosphate (in 50 mM HEPES buffer, pH 7.1, at 25°C) [Roux 2011]
kcat/KM in Homo sapiens: 840 mM-1 s-1 for beta-D-mannose 6-phosphate (in 50 mM HEPES buffer, pH 7.1, at 25°C) [Roux 2011]
Specific activity in Homo sapiens: 75 µmol/min/mg [Proudfoot 1994b]
Source tissue in Homo sapiens: artery [Noltmann 1972]; erythrocyte [Noltmann 1972]; muscle (skeletal) [Noltmann 1972]; brain [Proudfoot 1994a]; heart [Proudfoot 1994a]; placenta [Proudfoot 1994a]
Molecular weight in Homo sapiens: 46520 Da (calculation from nucleotide sequence encoded by cDNA) [Proudfoot 1994a]; 46530 Da (recombinant enzyme, electrospray mass spectroscopy) [Proudfoot 1994a]
pH optimum in Homo sapiens: 6.5-8 [Proudfoot 1994b]
Crystal structure in Homo sapiens: homology modeling of structure and refinement by energy minimization and molecular dynamics [Xiao 2006]
Cloning in Homo sapiens: cDNA under the control of the GAL1 promoter, expression in Saccharomyces cerevisiae and in Escherichia coli [Proudfoot 1994a]; expressed in Escherichia coli GI724 cells [Roux 2011]
Purification in Homo sapiens: HiTrap Ni-chelating column chromatography and Q-Sepharose column chromatography [Roux 2011]
Names used in Homo sapiens: type I phosphomannose isomerase [Roux 2011]; type I PMI [Roux 2011]

Protein in Burkholderia cepacia: bceA (Q06XM8) (type II enzyme, bifunctional protein with phosphomannose isomerase and GDP-D-mannose pyrophosphorylase activities) [Sousa 2007a]; bceA (Q06XM8) [Sousa 2007b]
Substrates and products in Burkholderia cepacia: D-Mannose 6-phosphate -> D-Fructose 6-phosphate [Sousa 2007a, Sousa 2007b]
Metals and ions in Burkholderia cepacia: Ca2+ (best activator, may be replaced by Mg2+ or Mn2+ for phosphomannose isomerase activity) [Sousa 2007a]; Mg2+ (60% of activity with Ca2+ for phosphomannose isomerase activity) [Sousa 2007a]; Mn2+ (65% of activity with Ca2+ for phosphomannose isomerase activity) [Sousa 2007a]; Ca2+ (divalent ions are necessary for PMI maximal activity in decreasing order of activation: Ca2+, Mn2+, Mg2+, Co2+, Ni2+) [Sousa 2007b]; Co2+ (divalent ions are necessary for PMI maximal activity in decreasing order of activation: Ca2+, Mn2+, Mg2+, Co2+, Ni2+) [Sousa 2007b]; Mg2+ (divalent ions are necessary for PMI maximal activity in decreasing order of activation: Ca2+, Mn2+, Mg2+, Co2+, Ni2+) [Sousa 2007b]; Mn2+ (divalent ions are necessary for PMI maximal activity in decreasing order of activation: Ca2+, Mn2+, Mg2+, Co2+, Ni2+) [Sousa 2007b]; Ni2+ (divalent ions are necessary for PMI maximal activity in decreasing order of activation: Ca2+, Mn2+, Mg2+, Co2+, Ni2+) [Sousa 2007b]
Inhibitors (-) in Burkholderia cepacia: EDTA (2 mM, complete inhibition) [Sousa 2007a]; not inhibitory: mannose 1-phosphate, GTP, GDP-mannose, or diphosphate [Sousa 2007a]; EDTA (no activity is detected when 2 mM EDTA is added to the dialysis buffer) [Sousa 2007b]
KM in Burkholderia cepacia: 9 mM for D-mannose 6-phosphate (pH 7.6, presence of 5 mM Mg2+) [Sousa 2007a]; 9.01 mM for D-mannose 6-phosphate (pH 7.6, 5 mM Mg2+, temperature not specified in the publication) [Sousa 2007b]
kcat in Burkholderia cepacia: 19.4 s-1 for D-mannose 6-phosphate (pH 7.6, presence of 5 mM Mg2+) [Sousa 2007a]; 19.4 s-1 for D-mannose 6-phosphate (pH 7.6, 5 mM Mg2+, temperature not specified in the publication) [Sousa 2007b]
Function in Burkholderia cepacia: malfunction (the lack of a functional bceA gene does not affect exopolysaccharide production yield in a non-polar insertion bceA mutant. The in silico search for putative bceA homologues reveals the presence of 2-5 bceA orthologues in the Burkholderia genomes available. This suggests that in Burkholderia cepacia IST408 putative bceA functional homologues may compensate the bceA mutation) [Sousa 2007b]; physiological function (the enzyme is involved in cepacian production yield and rheological properties and in the size of biofilms formed) [Sousa 2007b]
Variants in Burkholderia cepacia: enzyme-deficient mutant is not impaired in synthesis of exopolysaccharide. However, the viscosity of aqueous solutions prepared with the exopolysaccharide produced by the mutant is significantly reduced compared with wild-type biopolymer and the mutant forms biofilms with a size reduced by 6fold [Sousa 2007a]
Subunits in Burkholderia cepacia: x * 55300, calculated, x * 55000, SDS-PAGE [Sousa 2007a]
Molecular weight in Burkholderia cepacia: 55000 Da (x * 55300, calculated, x * 55000, SDS-PAGE) [Sousa 2007a]; 55300 Da (x * 55300, calculated, x * 55000, SDS-PAGE) [Sousa 2007a]; 55000 Da (SDS-PAGE) [Sousa 2007b]; 55300 Da (calculated from sequence) [Sousa 2007b]
pH optimum in Burkholderia cepacia: 7.6 (assay at) [Sousa 2007b]
pI in Burkholderia cepacia: 6 (calculated) [Sousa 2007a]; 6.03 (calculated from sequence) [Sousa 2007b]
Cloning in Burkholderia cepacia: expression of the His-tagged enzyme in Escherichia coli [Sousa 2007b]
Names used in Burkholderia cepacia: becA [Sousa 2007a]; BceA [Sousa 2007b]; Phosphomannose isomerase [Sousa 2007b]; PMI [Sousa 2007b]

Protein in Amorphophallus konjac: studied in [Murata 1975a, Murata 1975b]
Substrates and products in Amorphophallus konjac: D-Mannose 6-phosphate -> D-Fructose 6-phosphate [Murata 1975a, Murata 1975b]
Metals and ions in Amorphophallus konjac: Co2+ (can reverse inhibition by a metal binding agent) [Murata 1975a]; Fe2+ (can reverse inhibition by a metal binding agent) [Murata 1975a]; Mn2+ (can reverse inhibition by a metal binding agent) [Murata 1975a]; Zn2+ (at low concentrations complete reactivation of enzyme inhibited by a metal binding agent) [Murata 1975a]
Inhibitors (-) in Amorphophallus konjac: 1,10-phenanthroline [Murata 1975a, Murata 1975b]; EDTA [Murata 1975a, Murata 1975b]; HgCl2 [Murata 1975a]; PCMB [Murata 1975a]; 2,2'-dipyridyl [Murata 1975b]
KM in Amorphophallus konjac: 0.73 mM for mannose 6-phosphate [Murata 1975b]
Specific activity in Amorphophallus konjac: 5.95 µmol/min/mg [Murata 1975b]
Source tissue in Amorphophallus konjac: corm [Murata 1975b]
Molecular weight in Amorphophallus konjac: 45000 Da (gel filtration) [Murata 1975b]
pH optimum in Amorphophallus konjac: 6.5-7 [Murata 1975b]
pH range in Amorphophallus konjac: 5.5-9 (about 50% of maximal activity at pH 5.5 and pH 9.0) [Murata 1975b]
pH stability in Amorphophallus konjac: 5.5 (40°C, 1 h, about 35% loss of activity) [Murata 1975b]; 6-9.5 (40°C, 1 h, no loss of activity) [Murata 1975b]; 10 (40°C, 1 h, about 25% loss of activity) [Murata 1975b]
Thermal stability in Amorphophallus konjac: 45 °C (pH 6.5, 30 min, native enzyme stable) [Murata 1975a]; 55 °C (pH 6.5, 10 min, about 75% loss of native enzyme) [Murata 1975a]; 40 °C (pH 5.5, 1 h, about 35% loss of activity) [Murata 1975b]; 40 °C (pH 10, about 25% loss of activity) [Murata 1975b]; 40 °C (pH 6.0-9.5, 1 h, no loss of activity) [Murata 1975b]
Stability in Amorphophallus konjac: EDTA-treated enzyme and 1,10-phenanthroline-treated enzyme is more susceptible to heat denaturation, addition of various metal ions causes the recovery of thermal stability. The most effective metal ion is Co2+, which causes the recovery of thermal stability to a level higher than that of the native enzyme [Murata 1975a]
Storage in Amorphophallus konjac: -20°C, unstable [Murata 1975b]

Protein in Pyrobaculum aerophilum: studied in [Swan 2004a]; pgi/pmi (Q8ZWV0) (biunctional phosphoglucose/phosphomannose isomerase EC 5.3.1.9 and 5.3.1.8, resp.) [Swan 2004b]; bifunctional phosphoglucose/phosphomannose isomerase EC 5.3.1.8 and EC 5.3.1.9, overexpression in Escherichia coli [Hansen 2004a]; pgi/pmi (Q8ZWV0) (bifunctional phosphoglucose isomerase/phosphomannose isomerase, EC 5.3.1.9 and 5.3.1.8, resp.) [Swan 2004c]
Reaction and mechanism in Pyrobaculum aerophilum: D-Mannose 6-phosphate = D-fructose 6-phosphate (cis-enediol mechanism) [Swan 2004b]; D-Mannose 6-phosphate = D-fructose 6-phosphate (mechanism does not involve trans-enediol. Instead, activity may result from additional space in the active site which permits rotation of the C2-C3 bond) [Swan 2004c]
Substrates and products in Pyrobaculum aerophilum: D-fructose 6-phosphate <=> D-mannose 6-phosphate [Hansen 2004a]; D-Mannose 6-phosphate <=> D-Fructose 6-phosphate [Hansen 2004a]
Inhibitors (-) in Pyrobaculum aerophilum: 6-phosphogluconate [Hansen 2004a]; erythrose 4-phosphate [Hansen 2004a]; 5-phosphoarabinonate [Swan 2004c]
Ki in Pyrobaculum aerophilum: 0.0014 mM for erythrose-4-phosphate (pH 7.4, 50°C) [Hansen 2004a]; 0.11 mM for 6-phosphogluconate (pH 7.4, 50°C) [Hansen 2004a]
KM in Pyrobaculum aerophilum: 0.06 mM for D-fructose 6-phosphate (pH 7.4, 80°C) [Hansen 2004a]; 0.06 mM for D-mannose 6-phosphate (pH 7.4, 80°C) [Hansen 2004a]; 0.3 mM for D-fructose 6-phosphate (pH 7.4, 50°C) [Hansen 2004a]
Subunits in Pyrobaculum aerophilum: dimer (2 * 36000, SDS-PAGE, 2 * 33548, calculated) [Hansen 2004a]
Molecular weight in Pyrobaculum aerophilum: 33548 Da (2 * 36000, SDS-PAGE, 2 * 33548, calculated) [Hansen 2004a]; 36000 Da (2 * 36000, SDS-PAGE, 2 * 33548, calculated) [Hansen 2004a]; 65000 Da (sedimentation equilibrium, analytical ultracentrifugation) [Hansen 2004a]
pH optimum in Pyrobaculum aerophilum: 7.4 [Hansen 2004a]
pH range in Pyrobaculum aerophilum: 6.3-8.8 (more than 50% of maximum activity in this range) [Hansen 2004a]
Temperature optimum in Pyrobaculum aerophilum: 100 °C [Hansen 2004a]
Thermal stability in Pyrobaculum aerophilum: 100 °C (melting temperature for thermal unfolding, 60 min, 50% residual activity) [Hansen 2004a]
Crystal structure in Pyrobaculum aerophilum: both in complex with fructose 6-phosphate and with glucose 6-phosphate [Swan 2004b]; both native form and in complex with 5-phosphoarabinonate [Swan 2004c]
Organism in Pyrobaculum aerophilum: biunctional phosphoglucose/phosphomannose isomerase EC 5.3.1.9 and 5.3.1.8, resp. [Swan 2004a]

Protein in Arabidopsis thaliana: isoform Pmi1; isoform Pmi2 [Maruta 2008]; PMI1 (Q9M884) (syncytia induced by nematode Heterodera schachtii) [Siddique 2009]
Substrates and products in Arabidopsis thaliana: D-Mannose 6-phosphate <=> D-Fructose 6-phosphate [Maruta 2008]
Inhibitors (-) in Arabidopsis thaliana: Cd2+ (1 mM, no residual activity) [Maruta 2008]; dithiothreitol (1 mM, 73% residual activity; 1 mM, 84% residual activity) [Maruta 2008]; EDTA (2.5 mM, 54% residual activity; 2.5 mM, 86% residual activity) [Maruta 2008]; L-ascorbic acid (1 mM, 77% residual activity) [Maruta 2008]; p-chloromercuribenzoate (0.05 mM, 33% residual activity; 0.05 mM, 39% residual activity) [Maruta 2008]; Zn2+ (1 mM, no residual activity) [Maruta 2008]
KM in Arabidopsis thaliana: 0.0413 mM for D-mannose 6-phosphate (pH 7.5, 25°C) [Maruta 2008]; 0.372 mM for D-mannose 6-phosphate (pH 7.5, 25°C) [Maruta 2008]
Source tissue in Arabidopsis thaliana: leaf (induction of expression under continuous light. Diurnal expression pattern in parallel with the total Pmi1 activity and the total ascorbic acid content in leaf) [Maruta 2008]; constitutive expression in both vegetative and reproductive organs [Maruta 2008]; no expression in any organ under light. Under long term darkness, expression of isoform Pmi2 with concomitant decrease in ascorbic acid levels [Maruta 2008]; root [Siddique 2009]; seedling [Siddique 2009]
Variants in Arabidopsis thaliana: knockout of isoform Pmi2 does not affect the total ascorbic acid levels in leaves [Maruta 2008]; reduction of Pmi1 expression by RNA interference results in substantial decrease in the total ascorbic acid content of leaves [Maruta 2008]
pH optimum in Arabidopsis thaliana: 7.5 [Maruta 2008]
Temperature optimum in Arabidopsis thaliana: 52 °C [Maruta 2008]
Cloning in Arabidopsis thaliana: expression in Escherichia coli [Maruta 2008]; expression in Agrobacterium tumefaciens [Siddique 2009]
Names used in Arabidopsis thaliana: Phosphomannose isomerase [Siddique 2009]

Protein in Salmonella enterica subsp. enterica serovar Typhimurium: studied in [Gowda 2008]; manA (P25081) [Sagurthi 2009]
Reaction and mechanism in Salmonella enterica subsp. enterica serovar Typhimurium: D-Mannose 6-phosphate = D-fructose 6-phosphate (reaction mechanism, overview. Zn2+ binding induces structural order in the loop consisting of residues 50-54. The metal atom appears to play a role in substrate binding and is probably also important for maintaining the architecture of the active site. Isomerization probably follows a cis-enediol mechanism, overall folding pattern of the central catalytic domain, overview) [Sagurthi 2009]
Natural substrates and products in Salmonella enterica subsp. enterica serovar Typhimurium: D-Mannose 6-phosphate <=> D-Fructose 6-phosphate [Sagurthi 2009]
Metals and ions in Salmonella enterica subsp. enterica serovar Typhimurium: Ca2+ (activates) [Sagurthi 2009]; Co2+ (activates) [Sagurthi 2009]; Mg2+ (best activating divalent metal ion) [Sagurthi 2009]; Mn2+ (activates) [Sagurthi 2009]; divalent cations are absolutely required for activity, metal binding increases the thermostability of the enzyme [Sagurthi 2009]; Ni2+ (activates) [Sagurthi 2009]; Zn2+ (enzyme-bound, Zn2+ binding induces structural order in the loop consisting of residues 50-54. The metal atom appears to play a role in substrate binding and is probably also important for maintaining the architecture of the active site) [Sagurthi 2009]
Inhibitors (-) in Salmonella enterica subsp. enterica serovar Typhimurium: EDTA (complete inhibition at 1 mM, reversible by the addition of divalent metal cations such as Zn2+, Mn2+, Co2+, Mg2+ and Ni2+) [Sagurthi 2009]; Y3+ [Sagurthi 2009]
pH optimum in Salmonella enterica subsp. enterica serovar Typhimurium: 8.5 [Sagurthi 2009]
pH range in Salmonella enterica subsp. enterica serovar Typhimurium: 6.5-9 (activity range) [Sagurthi 2009]
Temperature optimum in Salmonella enterica subsp. enterica serovar Typhimurium: 22 °C (assay at room temperature) [Sagurthi 2009]
Crystal structure in Salmonella enterica subsp. enterica serovar Typhimurium: to 1.66 A resolution, space group P212121. Preliminary structure solution by molecular replacement using the strucutre from Candida albicans mannose-6-phosphate isomerase [Gowda 2008]; enzyme in apoform without metal ion, in the holoform with bound Zn2+, or complexed with bound inhibitor yttrium, or with Zn2+ and fructose 6-phosphate, microbatch method, 0.003 ml of protein solution and crystallization solution are mixed containing 4 mg/ml protein, 0.1 M magnesium acetate, 0.2 M sodium cacodylate, pH 6.5, 20% PEG 8000 and 5% dioxane, addition of 10 mM metal ions and 250 mM fructose 6-phosphate for complexed enzyme, X-ray diffraction structure determination and analysis at 1.7-2.5 A resolution, molecular replacement [Sagurthi 2009]
Cloning in Salmonella enterica subsp. enterica serovar Typhimurium: expression in Escherichia coli [Gowda 2008]; overexpression of the N-terminally His6-tagged enzyme in Escherichia coli strain BL21(DE3) [Sagurthi 2009]
Purification in Salmonella enterica subsp. enterica serovar Typhimurium: recombinant N-terminally His6-tagged enzyme from Escherichia coli strain BL21(DE3) by nickel affinity chromatography [Sagurthi 2009]
Names used in Salmonella enterica subsp. enterica serovar Typhimurium: MPI [Sagurthi 2009]

Protein in Sphingobium chungbukense: gene pmi [Tran 2009]
Natural substrates and products in Sphingobium chungbukense: D-Mannose 6-phosphate <=> D-Fructose 6-phosphate [Tran 2009]
Substrates and products in Sphingobium chungbukense: PMI is bifunctional possessing both mannose 6-phosphate isomerase and GDP-mannose diphosphorylase activities [Tran 2009]
Metals and ions in Sphingobium chungbukense: Ca2+ (activates) [Tran 2009]; Co2+ (beste metal ion activator) [Tran 2009]; Mg2+ (activates only the GMP activity of the enzyme) [Tran 2009]; PMI absolutely requires divalent metal cations for catalytic activity [Tran 2009]; Ni2+ (activates) [Tran 2009]; Zn2+ (activates) [Tran 2009]
Inhibitors (-) in Sphingobium chungbukense: GDP-D-mannose (inhibits mannose 6-phosphate isomerase activity of PMI, feedback regulation of this pathway) [Tran 2009]; no inhibition by GTP, mannose 1-phosphate, and phosphodiphosphate [Tran 2009]
Function in Sphingobium chungbukense: metabolism (phosphomannose isomerase catalyzes the interconversion of fructose-6-phosphate and mannose-6-phosphate in the extracellular polysaccharide synthesis pathway, feedback regulation of this pathway) [Tran 2009]
Subunits in Sphingobium chungbukense: x * 50000, recombinant His6-tagged enzyme, SDS-PAGE [Tran 2009]; PMI possesses two domains with three conserved motifs: a GMP domain at the N-terminus and a PMI domain at the C-terminus [Tran 2009]
Molecular weight in Sphingobium chungbukense: 50000 Da (x * 50000, recombinant His6-tagged enzyme, SDS-PAGE) [Tran 2009]
pH optimum in Sphingobium chungbukense: 8 [Tran 2009]
Temperature optimum in Sphingobium chungbukense: 37 °C (assay at) [Tran 2009]
Cloning in Sphingobium chungbukense: gene pmi, DNA and amino acid sequence determination and analysis, expression of the His6-tagged enzyme in Escherichia coli strain BL21 (DE3) [Tran 2009]
Purification in Sphingobium chungbukense: recombinant His6-tagged enzyme from Escherichia coli strain BL21 (DE3) by nickel affinity chromatography [Tran 2009]
Names used in Sphingobium chungbukense: Phosphomannose isomerase [Tran 2009]; PMI [Tran 2009]; PMI/GMP [Tran 2009]

Protein in Bacillus amyloliquefaciens: studied in [Sigdel 2015]
Substrates and products in Bacillus amyloliquefaciens: D-Mannose 6-phosphate -> D-Fructose 6-phosphate [Sigdel 2015]; D-ribose -> D-ribulose (poor substrate) [Sigdel 2015]; L-ribulose -> L-ribose (poor substrate) [Sigdel 2015]; L-talose -> L-tagatose (poor substrate) [Sigdel 2015]
Metals and ions in Bacillus amyloliquefaciens: Co2+ (most effective activator of EDTA-inactivated enzyme, 1.7fold activation at 0.5 mM compared to initial activity) [Sigdel 2015]
Inhibitors (-) in Bacillus amyloliquefaciens: EDTA (10 mM, complete loss of activity) [Sigdel 2015]
KM in Bacillus amyloliquefaciens: 7.62 mM for D-mannose 6-phosphate (pH 7.5, 70°C) [Sigdel 2015]
kcat in Bacillus amyloliquefaciens: 106000 s-1 for D-mannose 6-phosphate (pH 7.5, 70°C) [Sigdel 2015]
kcat/KM in Bacillus amyloliquefaciens: 13900 mM-1 s-1 for D-mannose 6-phosphate (pH 7.5, 70°C) [Sigdel 2015]
Specific activity in Bacillus amyloliquefaciens: 81 µmol/min/mg (substrate D-mannose 6-phosphate, pH 7.5, 70°C) [Sigdel 2015]
Subunits in Bacillus amyloliquefaciens: monomer (1 * 35490, calculated from sequence, 1 * 35000, SDS-PAGE) [Sigdel 2015]
Molecular weight in Bacillus amyloliquefaciens: 35000 Da (gel filtration) [Sigdel 2015]
pH optimum in Bacillus amyloliquefaciens: 7.5 [Sigdel 2015]
pH range in Bacillus amyloliquefaciens: 4 (83% of maximum activity) [Sigdel 2015]; 9 (94% of maximum activity) [Sigdel 2015]
Temperature optimum in Bacillus amyloliquefaciens: 70 °C [Sigdel 2015]
Thermal stability in Bacillus amyloliquefaciens: 40 °C (presence of Co2+, half-life 15 h) [Sigdel 2015]; 50 °C (presence of Co2+, half-life 3.5 h) [Sigdel 2015]; 60 °C (presence of Co2+, half-life 10 min) [Sigdel 2015]
Cloning in Bacillus amyloliquefaciens: expression in Escherichia coli [Sigdel 2015]
Names used in Bacillus amyloliquefaciens: M6PI [Sigdel 2015]

Protein in Cassia coluteoides: studied in [Lee 1984]
Natural substrates and products in Cassia coluteoides: D-Mannose 6-phosphate -> ? (enzyme is involved in the utilization of mannose released by hydrolysis of galactomannan on germination after phosphorylation to mannose 6-phosphate) [Lee 1984]
Substrates and products in Cassia coluteoides: D-Mannose 6-phosphate -> D-Fructose 6-phosphate [Lee 1984]
Inhibitors (-) in Cassia coluteoides: 6-phospho-2-deoxygluconate (competitive) [Lee 1984]; 6-phosphogluconate (slight inhibition) [Lee 1984]; 6-Phosphomannonate (competitive) [Lee 1984]; erythrose 4-phosphate (D-erythrose 4-phosphate, competitive) [Lee 1984]; mannitol 1-phosphate (competitive) [Lee 1984]
KM in Cassia coluteoides: 1.6 mM for mannose 6-phosphate (enzyme from developing seeds) [Lee 1984]; 1.9 mM for mannose 6-phosphate (enzyme from germinating seeds) [Lee 1984]
Source tissue in Cassia coluteoides: pod [Lee 1984]; seed (developing and germinating) [Lee 1984]
Molecular weight in Cassia coluteoides: 67000 Da (enzyme from seeds, gel filtration) [Lee 1984]; 68000 Da (enzyme from pods, gel filtration) [Lee 1984]; 74500 Da (enzyme from pods and seeds, density gradient centrifugation) [Lee 1984]
pH optimum in Cassia coluteoides: 7 [Lee 1984]
pH range in Cassia coluteoides: 6-11 (pH 6.0: 50% of maximal activity, relative high activity up to pH 11) [Lee 1984]

Protein in Aeropyrum pernix: pgi/pmi (Q9YE01) (biunctional phosphoglucose/phosphomannose isomerase EC 5.3.1.9 and 5.3.1.8, resp.) [Hansen 2004b]
Substrates and products in Aeropyrum pernix: D-fructose 6-phosphate <=> D-glucose 6-phosphate [Hansen 2004b]; D-fructose 6-phosphate <=> D-mannose 6-phosphate [Hansen 2004b]; D-glucose 6-phosphate <=> D-fructose 6-phosphate [Hansen 2004b]; D-Mannose 6-phosphate <=> D-Fructose 6-phosphate [Hansen 2004b]
Inhibitors (-) in Aeropyrum pernix: 6-phosphogluconate [Hansen 2004b]; erythrose 4-phosphate [Hansen 2004b]
Ki in Aeropyrum pernix: 0.035 mM for erythrose 4-phosphate (80°C, pH 7.4) [Hansen 2004b]; 58 mM for 6-phosphogluconate (80°C, pH 7.4) [Hansen 2004b]
KM in Aeropyrum pernix: 0.21 mM for D-fructose 6-phosphate (50°C, pH 7.4) [Hansen 2004b]; 0.44 mM for D-fructose 6-phosphate (80°C, pH 7.4) [Hansen 2004b]; 1.1 mM for D-mannose 6-phosphate (80°C, pH 7.4) [Hansen 2004b]; 3.5 mM for D-glucose 6-phosphate (80°C, pH 7.4) [Hansen 2004b]
Subunits in Aeropyrum pernix: dimer (2 * 36000, SDS-PAGE, 2 * 36100, calculated) [Hansen 2004b]
Molecular weight in Aeropyrum pernix: 36000 Da (2 * 36000, SDS-PAGE, 2 * 36100, calculated) [Hansen 2004b]; 36100 Da (2 * 36000, SDS-PAGE, 2 * 36100, calculated) [Hansen 2004b]; 45000 Da (gel filtration) [Hansen 2004b]

Protein in Thermoplasma acidophilum: Ta1419 (Q9HIC2) (biunctional phosphoglucose/phosphomannose isomerase EC 5.3.1.9 and 5.3.1.8, resp.) [Hansen 2004b]
Substrates and products in Thermoplasma acidophilum: D-fructose 6-phosphate <=> D-glucose 6-phosphate [Hansen 2004b]; D-fructose 6-phosphate <=> D-mannose 6-phosphate [Hansen 2004b]; D-glucose 6-phosphate <=> D-fructose 6-phosphate [Hansen 2004b]; D-Mannose 6-phosphate <=> D-Fructose 6-phosphate [Hansen 2004b]
Inhibitors (-) in Thermoplasma acidophilum: 6-phosphogluconate [Hansen 2004b]; erythrose 4-phosphate [Hansen 2004b]
Ki in Thermoplasma acidophilum: 0.164 mM for erythrose 4-phosphate (80°C, pH 7.4) [Hansen 2004b]; 2-10 mM for 6-phosphogluconate (80°C, pH 7.4) [Hansen 2004b]
KM in Thermoplasma acidophilum: 0.2 mM for D-fructose 6-phosphate (80°C, pH 7.4) [Hansen 2004b]; 0.25 mM for D-mannose 6-phosphate (80°C, pH 7.4) [Hansen 2004b]; 0.72 mM for D-glucose 6-phosphate (80°C, pH 7.4) [Hansen 2004b]
Subunits in Thermoplasma acidophilum: dimer (2 * 35000, SDS-PAGE, 2 * 35150, calculated) [Hansen 2004b]
Molecular weight in Thermoplasma acidophilum: 35000 Da (2 * 35000, SDS-PAGE, 2 * 35150, calculated) [Hansen 2004b]; 35150 Da (2 * 35000, SDS-PAGE, 2 * 35150, calculated) [Hansen 2004b]; 48000 Da (gel filtration) [Hansen 2004b]; 67000 Da (analytical ultracentrifugation) [Hansen 2004b]

Protein in Xanthomonas campestris: studied in [Papoutsopoulou 1997]
Substrates and products in Xanthomonas campestris: D-Mannose 6-phosphate -> D-Fructose 6-phosphate [Papoutsopoulou 1997]
Metals and ions in Xanthomonas campestris: Ca2+ [Papoutsopoulou 1997]; Co2+ (activates) [Papoutsopoulou 1997]; Mn2+ (activates) [Papoutsopoulou 1997]; activated by bivalent cations in decreasing order: Co2+, Zn2+, Mn2+, Ni2+, Ca2+ [Papoutsopoulou 1997]; Ni2+ [Papoutsopoulou 1997]; Zn2+ (activates) [Papoutsopoulou 1997]
Inhibitors (-) in Xanthomonas campestris: diethyldicarbonate [Papoutsopoulou 1997]
KM in Xanthomonas campestris: 2 mM for mannose 6-phosphate [Papoutsopoulou 1997]
Specific activity in Xanthomonas campestris: 33.5 µmol/min/mg [Papoutsopoulou 1997]
Subunits in Xanthomonas campestris: monomer (1 * 58000, SDS-PAGE) [Papoutsopoulou 1997]
Molecular weight in Xanthomonas campestris: 58000 Da (gel filtration) [Papoutsopoulou 1997]
pH optimum in Xanthomonas campestris: 7 [Papoutsopoulou 1997]
pH stability in Xanthomonas campestris: 6.5-8 (4°C, stable) [Papoutsopoulou 1997]
Thermal stability in Xanthomonas campestris: 28 °C (half-life in absence of Zn2+: 110 min, half-life in presence of 0.0002 mM ZnCl2: 270 min) [Papoutsopoulou 1997]

References:
[Noltmann 1972] Noltmann, E.A. Aldose-ketose isomerases (1972), The Enzymes, 3rd Ed. (Boyer, P. D. , ed. ), 6, 271-354.
[Murata 1975a] Murata, T. Studies on the phosphomannose isomerase of Amorphophallus konjac C. Koch II. Effect of divalent metal ions on the EDTA-treated enzyme (1975), Plant Cell Physiol., 16, 963-970.
[Murata 1975b] Murata, T. Studies on the phosphomannose isomerase of Amorphophallus konjac C. Koch. I. Its isolation and some enzymic properties (1975), Plant Cell Physiol., 16, 953-961.
[Lee 1984] Lee, B.T.; Matheson, N.K. Phosphomannoisomerase and phosphoglucoisomerase in seeds of Cassia coluteoides and some other legumes that synthesize galactomannan (1984), Phytochemistry, 23, 983-987.
[Wells 1994] Wells, T.N.C.; Payton, M.A.; Proudfoot, A.E.I. Inhibition of phosphomannose isomerase by mercury ions (1994), Biochemistry, 33, 7641-7646.
[Jaeken 1996] Jaeken, J.; Pirard, M.; Adamowicz, M.; Pronicka, E.; van Schaftingen, E. Inhibition of phosphomannose isomerase by fructose 1-phosphate: an explanation for defective N-glycosylation in hereditary fructose intolerance (1996), Pediatr. Res., 40, 764-766.
[Proudfoot 1994a] Proudfoot, A.E.I.; Turcatti, G.; Wells, T.N.C.; Payton, M.A.; Smith, D.J. Purification, cDNA cloning and heterologous expression of human phosphomannose isomerase (1994), Eur. J. Biochem., 219, 415-423.
[Papoutsopoulou 1997] Papoutsopoulou, S.V.; Kyriakidis, D.A. Phosphomannose isomerase of Xanthomonas campestris: a zinc activated enzyme (1997), Mol. Cell. Biochem., 177, 183-191.
[Proudfoot 1994b] Proudfoot, A.E.I.; Payton, M.A.; Wells, N.C. Purification and characterization of fungal and mammalian phosphomannose isomerases (1994), J. Protein Chem., 13, 619-627.
[Swan 2004a] Swan, M.K.; Hansen, T.; Schonheit, P.; Davies, C. Crystallization and preliminary X-ray diffraction analysis of phosphoglucose/phosphomannose isomerase from Pyrobaculum aerophilum (2004), Acta Crystallogr. Sect. D, 60, 1481-1483.
[Swan 2004b] Swan, M.K.; Hansen, T.; Schonheit, P.; Davies, C. Structural basis for phosphomannose isomerase activity in phosphoglucose isomerase from Pyrobaculum aerophilum: a subtle difference between distantly related enzymes (2004), Biochemistry, 43, 14088-14095.
[Hansen 2004a] Hansen, T.; Urbanke, C.; Schonheit, P. Bifunctional phosphoglucose/phosphomannose isomerase from the hyperthermophilic archaeon Pyrobaculum aerophilum (2004), Extremophiles, 8, 507-512.
[Hansen 2004b] Hansen, T.; Wendorff, D.; Schonheit, P. Bifunctional phosphoglucose/phosphomannose isomerases from the Archaea Aeropyrum pernix and Thermoplasma acidophilum constitute a novel enzyme family within the phosphoglucose isomerase superfamily (2004), J. Biol. Chem., 279, 2262-2272.
[Swan 2004c] Swan, M.K.; Hansen, T.; Schonheit, P.; Davies, C. A novel phosphoglucose isomerase (PGI)/phosphomannose isomerase from the crenarchaeon Pyrobaculum aerophilum is a member of the PGI superfamily: structural evidence at 1.16-A resolution (2004), J. Biol. Chem., 279, 39838-39845.
[Sousa 2007a] Sousa, S.A.; Moreira, L.M.; Wopperer, J.; Eberl, L.; Sa-Correia, I.; Leitao, J.H. The Burkholderia cepacia bceA gene encodes a protein with phosphomannose isomerase and GDP-D-mannose pyrophosphorylase activities (2007), Biochem. Biophys. Res. Commun., 353, 200-206.
[Xiao 2006] Xiao, J.; Guo, Z.; Guo, Y.; Chu, F.; Sun, P. Computational study of human phosphomannose isomerase: Insights from homology modeling and molecular dynamics simulation of enzyme bound substrate (2006), J. Mol. Graph. Model., 25, 289-295.
[Gowda 2008] Gowda, G.; Sagurthi, S.R.; Savithri, H.S.; Murthy, M.R. Cloning, expression, purification, crystallization and preliminary X-ray crystallographic analysis of the mannose 6-phosphate isomerase from Salmonella typhimurium (2008), Acta Crystallogr. Sect. F, 64, 81-84.
[Maruta 2008] Maruta, T.; Yonemitsu, M.; Yabuta, Y.; Tamoi, M.; Ishikawa, T.; Shigeoka, S. Arabidopsis phosphomannose isomerase 1, but not phosphomannose isomerase 2, is essential for ascorbic acid biosynthesis (2008), J. Biol. Chem., 283, 28842-28851.
[Siddique 2009] Siddique, S.; Endres, S.; Atkins, J.M.; Szakasits, D.; Wieczorek, K.; Hofmann, J.; Blaukopf, C.; Urwin, P.E.; Tenhaken, R.; Grundler, F.M.; Kreil, D.P.; Bohlmann, H. Myo-inositol oxygenase genes are involved in the development of syncytia induced by Heterodera schachtii in Arabidopsis roots (2009), New Phytol., 184, 457-472.
[Sagurthi 2009] Sagurthi, S.R.; Gowda, G.; Savithri, H.S.; Murthy, M.R. Structures of mannose-6-phosphate isomerase from Salmonella typhimurium bound to metal atoms and substrate: implications for catalytic mechanism (2009), Acta Crystallogr. Sect. D, 65, 724-732.
[Tran 2009] Tran, S.T.; Le, D.T.; Kim, Y.C.; Shin, M.; Choi, J.D. Cloning and characterization of phosphomannose isomerase from Sphingomonas chungbukensis DJ77 (2009), BMB Rep., 42, 523-528.
[Roux 2011] Roux, C.; Bhatt, F.; Foret, J.; de Courcy, B.; Gresh, N.; Piquemal, J.P.; Jeffery, C.J.; Salmon, L. The reaction mechanism of type I phosphomannose isomerases: new information from inhibition and polarizable molecular mechanics studies (2011), Proteins, 79, 203-220.
[Sousa 2007b] Sousa, S.A.; Moreira, L.M.; Wopperer, J.; Eberl, L.; Sa-Correira, I.; Leitao, J.H. The Burkholderia cepacia bceA gene encodes a protein with phosphomannose isomerase and GDP-D-mannose pyrophosphorylase activities (2007), Biochem. Biophys. Res. Commun., 353, 200-206 .
[Sigdel 2015] Sigdel, S.; Singh, R.; Kim, T.S.; Li, J.; Kim, S.Y.; Kim, I.W.; Jung, W.S.; Pan, C.H.; Kang, Y.C.; Lee, J.K. Characterization of a mannose-6-phosphate isomerase from Bacillus amyloliquefaciens and its application in fructose-6-phosphate production (2015), PLoS ONE, 10, e0131585 .